Curated chemical-gene interactions, Comparative Toxicogenomics Database
Organism: Macaca mulatta

Effects on cell and tissue processes:
- the compound results in increased negative regulation of neuroinflammatory response, in Corpus Striatum (PMID 26607731)
- [the compound results in increased negative regulation of neuroinflammatory response] which results in decreased expression of TNF mRNA, in Corpus Striatum (PMID 26607731)
- the compound results in increased regulation of miRNA transcription, in Corpus Striatum (PMID 26607731)

Compound: Cannabinoids (MeSH D002186)
